2-methoxy-6-polyprenylphenol 4-hydroxylase
Rhea reaction RHEA:81291

Enzyme classification: EC 1.14.15.46, 2-methoxy-6-polyprenylphenol 4-hydroxylase
Equation: 2-methoxy-6-(all-trans-nonaprenyl)phenol + 2 reduced [2Fe-2S]-[ferredoxin] + O2 + 2 H(+) = 2-methoxy-6-(all-trans-nonaprenyl)benzene-1,4-diol + 2 oxidized [2Fe-2S]-[ferredoxin] + H2O
Participants:
- 2-methoxy-6-(all-trans-nonaprenyl)phenol: CHEBI:84522; formula C52H80O2, charge 0; SMILES COc1cccc(C/C=C(\C)CC/C=C(\C)CC/C=C(\C)CC/C=C(\C)CC/C=C(\C)CC/C=C(\C)CC/C=C(\C)CC/C=C(\C)CCC=C(C)C)c1O
- O2 [dioxygen]: CHEBI:15379; formula O2, charge 0; SMILES O=O
- 2 x reduced [2Fe-2S]-[ferredoxin]: GENERIC:10001; reactive part [2Fe-2S](1+) (CHEBI:33738)
- 2 x H(+) [hydron]: CHEBI:15378; formula H, charge 1; SMILES [H+]
- 2-methoxy-6-(all-trans-nonaprenyl)benzene-1,4-diol [2-methoxy-6-all-trans-nonaprenylhydroquinone]: CHEBI:84529; formula C52H80O3, charge 0; SMILES COc1cc(O)cc(C/C=C(\C)CC/C=C(\C)CC/C=C(\C)CC/C=C(\C)CC/C=C(\C)CC/C=C(\C)CC/C=C(\C)CC/C=C(\C)CCC=C(C)C)c1O
- H2O [water]: CHEBI:15377; formula H2O, charge 0; SMILES O
- 2 x oxidized [2Fe-2S]-[ferredoxin]: GENERIC:10000; reactive part [2Fe-2S](2+) (CHEBI:33737)
Reaction SMILES (left to right): COC1=C(O)C(C/C=C(\C)CC/C=C(\C)CC/C=C(\C)CC/C=C(\C)CC/C=C(\C)CC/C=C(\C)CC/C=C(\C)CC/C=C(\C)CCC=C(C)C)=CC=C1.S1[Fe]S[Fe+]1.S1[Fe]S[Fe+]1.O=O.[H+].[H+]>>COC1=C(O)C(C/C=C(\C)CC/C=C(\C)CC/C=C(\C)CC/C=C(\C)CC/C=C(\C)CC/C=C(\C)CC/C=C(\C)CC/C=C(\C)CCC=C(C)C)=CC(O)=C1.S1[Fe+]S[Fe+]1.S1[Fe+]S[Fe+]1.[H]O[H]
Status: approved, chemically balanced.
Gene Ontology function: GO:0120538 2-methoxy-6-polyprenolphenol 4-hydroxylase activity
Cross-references: MetaCyc RXN-9241
Specific form of: a 2-methoxy-6-(all-trans-polyprenyl)phenol + 2 reduced [2Fe-2S]-[ferredoxin] + O2 + 2 H(+) = a 2-methoxy-6-(all-trans-polyprenyl)benzene-1,4-diol + 2 oxidized [2Fe-2S]-[ferredoxin] + H2O (RHEA:81183)

Literature: PMID:38425362
